Drug: Clomacran phosphate (USAN)
KEGG drug D02648
Also called: Devryl (TN)

Properties:
  Formula: C18H21ClN2. H3PO4
  Exact mass: 398.1162
  Mol weight: 398.8209

Efficacy:
  Antipsychotic

Cross-references:
  CAS: 22199-46-8
  PubChem: 17396818
  LigandBox: D02648
